Polypeptide chain elongation in Hyphomonas neptunium (strain ATCC 15444)

Class: Protein biosynthesis

Member: Elongation factor P, gene efp (HNE_3140), UniProt Q0BXH7
  Location: Cytoplasm
  Function: Involved in peptide bond synthesis. Stimulates efficient translation and peptide-bond synthesis on native or reconstituted 70S ribosomes in vitro. Probably functions indirectly by altering the affinity of the ribosome for aminoacyl-tRNA, thus increasing their reactivity as acceptors for peptidyl transferase.
  Evidence for the pathway: by sequence model
